Dioxygenase
Organism: Homo sapiens
Source: UniProt keyword, keyword

Members (85):
ADI1, ADO, ALKBH1, ALKBH2, ALKBH3, ALKBH4, ALKBH5, ALKBH6, ALKBH7, ALOX12, ALOX12B, ALOX15, ALOX15B, ALOX5, ALOXE3, ASPH, ASPHD1, ASPHD2, BBOX1, BCO1, BCO2, CDO1, EGLN1, EGLN2, EGLN3, ETHE1, FTO, HAAO, HGD, HIF1AN, HPD, HPDL, IDO1, IDO2, JMJD1C, JMJD4, JMJD6, KDM2A, KDM2B, KDM3A, KDM3B, KDM4A, KDM4B, KDM4C, KDM4D, KDM4E, KDM5A, KDM5B, KDM5C, KDM5D
KDM6A, KDM6B, KDM7A, KDM8, OGFOD1, OGFOD2, OGFOD3, P3H1, P3H2, P3H3, P4HA1, P4HA2, P4HA3, P4HTM, PHF2, PHF8, PHYH, PHYHD1, PIR, PLOD1, PLOD2, PLOD3, PTGS1, PTGS2, RIOX1, RIOX2, RSBN1, RSBN1L, TDO2, TET1, TET2, TET3, TMLHE, TYW5, UTY